Organism: Mus musculus
Source: miRTarBase
Content: experimentally tested microRNA to target interactions; genes are those of the organism named

Weak evidence from HITS-CLIP聽, PMID 24038734 (2):
- Map1b (microtubule-associated protein 1B)
- Txlna (taxilin alpha)

microRNA: hsa-miR-6787-3p
